Organism: Arabidopsis thaliana (Mouse-ear cress)

Sub-pathway: L-ascorbate from GDP-alpha-D-mannose
Step 1 of 5: GDP-mannose 3,5-epimerase, gene At5g28840, UniProt Q93VR3, EC 5.1.3.18
  GDP-alpha-D-mannose = GDP-beta-L-gulose [RHEA:63800] PMID:11752432, PMID:12954627
  GDP-beta-L-gulose = GDP-beta-L-galactose [RHEA:63804] PMID:11752432, PMID:12954627
  Cofactors: NAD(+)
  Regulation: Inhibited by GDP and GDP-D-glucose.
  Evidence for the pathway: experimental (PMID:9620799)
Step 2 of 5: GDP-L-galactose phosphorylase 1, gene VTC2 (At4g26850), UniProt Q8RWE8, EC 2.7.7.69
  GDP-beta-L-galactose + phosphate = beta-L-galactose 1-phosphate + GDP + H(+) [RHEA:27698] PMID:17462988, PMID:17485667, PMID:17877701
  Regulation: Not inhibited by dithiothreitol, N-ethylmaleimide, phenylmethane sulfonyl fluoride, ascorbate, L-galactose and L-galactonolactone.
  Location: Cytoplasm. Nucleus
  Function: Catalyzes a reaction of the Smirnoff-Wheeler pathway, the major route to ascorbate biosynthesis in plants. Acts as a phosphorylase rather than as a transferase. Uses preferentially GDP-L-galactose and GDP-D-glucose as substrates. Lower activity with GDP-L-fucose, very low activity with GDP-D-mannose, and no activity with UDP-D-glucose, UDP-D-galactose or ADP-D-glucose. Highly specific for inorganic phosphate as the guanylyl acceptor.
Step 2 of 5: GDP-L-galactose phosphorylase 2, gene VTC5 (At5g55120), UniProt Q9FLP9, EC 2.7.7.69
  GDP-beta-L-galactose + phosphate = beta-L-galactose 1-phosphate + GDP + H(+) [RHEA:27698] PMID:18463094
  Location: Cytoplasm. Nucleus

Pathway: L-ascorbate biosynthesis via GDP-alpha-D-mannose pathway (cofactor biosynthesis) in Arabidopsis thaliana (Mouse-ear cress).
